Pathway figure: Protein networks around RXFP2 (red)
Paper: Genetic Determinants of Glycated Hemoglobin in Type 1 Diabetes. Anna Syreeni, et al. Diabetes. 2019 Apr;68(4):858-867. PMC6425874, F3
Text mining of the figure suggests these Homo sapiens genes: RLN2, ADCY5, FSHR, RXFP2, GPR176, GNB1, AVPR2, MC1R, GPBAR1, RLN3, GIPR, RXFP4, GNB4, GCGR, INSL3, GNB3, ADCYAP1, GNB2, RXFP3, GCG

Caption: Protein networks around RXFP2 (red). A: Two most enriched Gene Ontology (GO) biological pathways were “cellular response to glucagon stimulus” (GNB1, GNB4, GNB2, and GNB3) and “positive regulation of cAMP biosynthetic process” (RXFP2, RLN2 [relaxin], AVPR2, and INSL3), with false discovery rates 4.6 ×10−5 and 2.8 ×10−4, respectively. Protein network was generated with STRING, version 10.5, selecting all active interaction sources, minimum required interaction score 0.90 (highest confidence), and no more than 10 interactions. B: Only database interaction sources were selected with minimum required interaction score 0.90 (highest confidence) and no more than 10 interactions. Six out of 11 proteins in this network belong to “positive regulation of cAMP biosynthetic process” (GO biological process), which was the most enriched pathway in this network, connecting proteins RXFP2, GIPR, GCG, ADCYAP1, MC1R, and FSHR (false discovery rate 1.3 ×10−8). Of note is that gastric inhibitory polypeptide receptor (GIPR) and glucagon (GCG) present in this protein network have a high relevance in glucose homeostasis and diabetes.
